Pathway figure: Signaling pathways activated by peptides and amino acids involved in glucagon-like peptide 1 (GLP-1) secretion and synthesis in enteroendocrine cells
Paper: Protein Digestion-Derived Peptides and the Peripheral Regulation of Food Intake. Juliette Caron, et al. Front Endocrinol (Lausanne). 2017;8:85. PMC5401913, Figure 2
Automatic matches of the figure's words to Homo sapiens gene names (unchecked): ATF1, CREB3L4, CREB3L2, CREB3L3, SLC15A1, CREB5, ATF2, CREM, GPRC6A, CREB3, MAPK1, GNAQ, MAPK3, CREB1, CREB3L1

Caption: Signaling pathways activated by peptides and amino acids involved in glucagon-like peptide 1 (GLP-1) secretion and synthesis in enteroendocrine cells. Peptides from protein gastrointestinal digestion released in the lumen stimulate GLP-1 secretion via calcium-sensing receptor (CaSR) or GPRC6A activation (1). In return, they activate a Gαq subunit that activates PLC- and IP3-dependent signaling pathways and provokes an intracellular Ca2+ increase. Activation of Ca2+ channels by CaSR or transient receptor potential channels enables Ca2+ uptake. Peptides may also activate proglucagon gene transcription via a cAMP-dependant pathway leading to CREB phosphorylation (2). Unknown pathways involved in GLP-1 secretion might involve ERK 1/2 phosphorylation or proton uptake coupled to peptide transport in PepT1 (3).
